Pathway figure: Mechanisms involved in vitamin D-mediated immunomodulation of neutrophils
Paper: Vitamin D Promotes Pneumococcal Killing and Modulates Inflammatory Responses in Primary Human Neutrophils. Karthik Subramanian, et al. J Innate Immun. 2017 Jul;9(4):375-386. PMC6738809, Fig. 6
Possible Homo sapiens genes, matched automatically to the figure's text: TLR2, IL4R, CYP27B1, MAL, MYD88, VDR, SOCS3, TRAF6

Caption: Potential mechanisms involved in vitamin D-mediated immunomodulation of neutrophils. Infection with S. pneumoniae stimulates TLR2 on neutrophils leading to the production of proinflammatory cytokines via the NF-κB signaling pathway. In the presence of IFN-γ, neutrophils upregulate the converting enzyme CYP27B1, which mediates intracrine activation of provitamin D and the VDR, resulting in the upregulation of alpha-defensins (HNP1–3), which mediate killing of pneumococci. Moreover, vitamin D also induces the SOCS proteins SOCS-1 and SOCS-3 in an IL-4-dependent manner, leading to the downregulation of TRAF6 and NF-κB, thereby regulating the excessive production of inflammatory cytokines. Hence, vitamin D simultaneously improves the neutrophil killing of pneumococci, while limiting excessive inflammation.
